Ortholog: ferredoxin-1, mitochondrial
KEGG ortholog K22070
Symbol: FDX1, ADX

## Functional classification
* KEGG Orthology (KO) > Brite Hierarchies > Protein families: genetic information processing > Mitochondrial biogenesis
* Mitochondrial biogenesis > Mitochondrial quality control factors > Regulator of mitochondrial biogenesis > Proteins involved in Fe-S cluster biogenesis

## Genes in model organisms
* Homo sapiens (human): FDX1
* Mus musculus (house mouse): Fdx1
* Drosophila melanogaster (fruit fly): Fdx2
* Rattus norvegicus (rat): Fdx1
* Danio rerio (zebrafish): fdx1, fdx1b

## References
* Chang CY et al. Structure, sequence, chromosomal location, and evolution of the human ferredoxin gene family. DNA Cell Biol 9:205-12 (1990) PMID:2340092
